Organism: Homo sapiens
Source: HGNC, mainclass

Members (19):
- AQR, BUD31, CRNKL1, DHX15, IK, ISY1, MFAP1, PPIE, PPIL1, PQBP1, PRPF38A, RBM22, SMU1, SNW1, TFIP11, WBP11, WBP4, XAB2, ZMAT2

Category: Spliceosomal B complex